# C1c-C4a:C1b-*:C1b+O1a-C1b+O4a
KEGG reaction class RC00572 (atom-type changes at the reaction centre, the different atoms and the matched atoms)

## Substrate-product pairs
- Succinate semialdehyde / 4-Hydroxy-2-oxo-heptanedioate
- Glycolaldehyde / 2-Dehydro-3-deoxy-L-arabinonate
- Glycolaldehyde / 2-Dehydro-3-deoxy-D-xylonate
- Propanal / 4-Hydroxy-2-oxohexanoic acid

## Reactions
- 4-Hydroxy-2-oxo-heptanedioate <=> Succinate semialdehyde + Pyruvate (R01645)
- 2-Dehydro-3-deoxy-D-xylonate <=> Pyruvate + Glycolaldehyde (R01782)
- 2-Dehydro-3-deoxy-L-arabinonate <=> Pyruvate + Glycolaldehyde (R01784)
- Propanal + Pyruvate <=> 4-Hydroxy-2-oxohexanoic acid (R05298)

## Pathways
- Xylene degradation (rn00622)
- Steroid degradation (rn00984)
- Metabolic pathways (rn01100)
- Microbial metabolism in diverse environments (rn01120)
- Degradation of aromatic compounds (rn01220)

## Orthologs
- 4-hydroxy-2-oxoheptanedioate aldolase [EC:4.1.2.52] (K02510)
- 4-hydroxy-2-oxovalerate/4-hydroxy-2-oxohexanoate aldolase [EC:4.1.3.39 4.1.3.43] (K18365)
- 2-dehydro-3-deoxy-D-pentonate aldolase [EC:4.1.2.28] (K22397)
